Automatic matches of the figure's words to Homo sapiens gene names (unchecked): TSC2, GSK3B, TBC1D4

Caption: The PI3 Kinase-Akt signaling pathway.
Paper: Research Progress on the Mechanism Between Polycystic Ovary Syndrome and Abnormal Endometrium. Zhu Xue, et al. Front Physiol. 2021;12:788772. PMC8718643, F3
Pathway figure: Research Progress on the Mechanism Between Polycystic Ovary Syndrome and Abnormal Endometrium
